MNXR164186: L-prolyl-[peptidyl-carrier protein] dehydrogenase

Reaction: a 1H-pyrrole-2-carbonyl-[peptidyl-carrier protein] + 2 a reduced electron-transfer flavoprotein = an L-prolyl-[peptidyl-carrier protein] + 2 an oxidized electron-transfer flavoprotein
Not balanced or not checked.
EC numbers: 1.3.8.14 (L-prolyl-[peptidyl-carrier protein] dehydrogenase)

The same reaction in each source database:
- MetaCyc RXN-19070: an L-prolyl-[peptidyl-carrier protein] + 2 an oxidized electron-transfer flavoprotein + H+ => a 1H-pyrrole-2-carbonyl-[peptidyl-carrier protein] + 2 a reduced electron-transfer flavoprotein
